Organism: Mus musculus

Ligands in cell-cell communication lists:
Acetic acid: listed by MEBOCOST; metabolite receptor; PMID 31337751, 34845033, 32997697
Acetoacetic acid: listed by MEBOCOST; metabolite receptor; PMID 31685604
Agt (Angiotensinogen): listed by NicheNet v1; predicted
Avp (Vasopressin-neurophysin 2-copeptin): listed by NicheNet v1; predicted
Bmp10 (Bone morphogenetic protein 10): listed by LIANA mouse consensus
Butyric acid: listed by MEBOCOST; metabolite receptor
Cck (Cholecystokinin): listed by NicheNet v1; predicted
Edn1 (Endothelin-1): listed by NicheNet v1; predicted
Edn2 (Endothelin-2): listed by NicheNet v1; predicted
Edn3 (Endothelin-3): listed by NicheNet v1; predicted
F2 (Prothrombin): listed by NicheNet v1; predicted
Fam3c (Protein FAM3C): listed by LIANA mouse consensus
Gast (Gastrin): listed by NicheNet v1; predicted
Gcg (Pro-glucagon): listed by NicheNet v1; predicted
Ghrl (Appetite-regulating hormone): listed by NicheNet v1; predicted
Gnrh1 (Progonadoliberin-1): listed by NicheNet v1; predicted
Grp (Gastrin-releasing peptide): listed by NicheNet v1; predicted
Hcrt (Hypocretin neuropeptide precursor): listed by NicheNet v1; predicted
Nmb (Neuromedin-B): listed by NicheNet v1; predicted
Npff (Pro-FMRFamide-related neuropeptide FF): listed by NicheNet v1; predicted
Nts (Neurotensin/neuromedin N): listed by NicheNet v1; predicted
Oxt (Oxytocin-neurophysin 1): listed by NicheNet v1; predicted
Pmch (Pro-MCH): listed by NicheNet v1; predicted
Prok1 (Prokineticin-1): listed by NicheNet v1; predicted
Propionic acid: listed by MEBOCOST; metabolite receptor
Qrfp (Orexigenic neuropeptide QRFP): listed by NicheNet v1; predicted
Saa1 (Serum amyloid A-1 protein): listed by NicheNet v1; predicted
Tnf (Tumor necrosis factor): listed by LIANA mouse consensus
Trh (Pro-thyrotropin-releasing hormone): listed by NicheNet v1; predicted
Uts2 (Urotensin-2): listed by NicheNet v1; predicted
Uts2b (Urotensin-2B): listed by NicheNet v1; predicted
Xcl1 (Lymphotactin): listed by NicheNet v1; predicted

Receptor: Ffar2
Protein name: Free fatty acid receptor 2